Reaction: N-acetylarylamines + CoA = acetyl-CoA + Aryl-Amines
Not balanced or not checked.
Compounds:
- N-acetylarylamines (MNXM1100995; seedM:cpd36252)
- CoA (MNXM727276; chebi:57287), C21H32N7O16P3S, charge -4, SMILES CC(C)(COP(=O)([O-])OP(=O)([O-])OC[C@H]1O[C@@H](N2C=NC3=C2N=CN=C3N)[C@H](O)[C@@H]1OP(=O)([O-])[O-])[C@@H](O)C(=O)NCCC(=O)NCCS
- acetyl-CoA (MNXM1104266; chebi:57288), C23H34N7O17P3S, charge -4, SMILES CC(=O)SCCNC(=O)CCNC(=O)[C@H](O)C(C)(C)COP(=O)([O-])OP(=O)([O-])OC[C@H]1O[C@@H](N2C=NC3=C2N=CN=C3N)[C@H](O)[C@@H]1OP(=O)([O-])[O-]
- Aryl-Amines (MNXM491613; seedM:cpd22400), C6H2N*5, charge 0, SMILES [*]C1=C([*])C([*])=C(N)C([*])=C1[*]

The same reaction in each source database:
- ModelSEED: Acetyl-CoA + Aryl-Amines = CoA + N-acetylarylamines

Names: arylamine N-acetyltransferase
EC numbers: 2.3.1.5 (arylamine N-acetyltransferase)
Source identifiers: ModelSEED rxn41416
MetaNetX MNXR184039
